Complex: Aurora A-TPX2 complex
Species: Homo sapiens
Database: CORUM
Description: Aurora-A/TPX2 complex controls mitotic spindle orientation.
Functions: establishment of mitotic spindle orientation; cellular response to tumor cell
Disease: Aurora-A and its activator TPX2 are frequently overexpressed in cancer. (PMID: 20708655)
Cell line: U2OS cells
Purification: coimmunoprecipitation
Reference: PMID 33275894

Subunits (2):
- AURKA (aurora kinase A): Aurora kinase A
- TPX2 (TPX2 microtubule nucleation factor): Targeting protein for Xklp2
